Curated model of A. baumannii ATCC 19606 (BioModels MODEL2406250005): Reactions with no subsystem (part 7 of 9)
Organism: Acinetobacter baumannii ATCC 19606 = CIP 70.34 = JCM 6841
1203 reactions and 804 genes.

- 12-methyl-3-hydroxy-tridecanoyl-ACP => H2O + (2E)-Tetradecenoyl-[acp] in the cytosol_0. 3-hydroxyacyl-[acyl-carrier-protein] dehydratase (n-C14:0) (EC 2.3.1.85, 2.3.1.86, 4.2.1.59), encoded by HMPREF0010_00356.
- NADH + H+ + (2E)-Tetradecenoyl-[acp] => NAD + Myristoyl-ACP in the cytosol_0. Tetradecanoyl-[acyl-carrier protein]:malonyl-CoA (EC 1.3.1.9, 2.3.1.86), encoded by HMPREF0010_01715.
- H+ + Malonyl-acyl-carrierprotein- + 13-methyl-tetra-decanoyl-ACP => CO2 + ACP + 15-methyl-3-oxo-hexa-decanoyl-ACP in the cytosol_0. 13-methyl-tetra-decanoyl-ACP:malonyl-[acyl-carrier-protein] C-acyltransferase (decarboxylating) (EC 2.3.1.0), encoded by HMPREF0010_03645 and Unknown97.
- NADPH + H+ + 15-methyl-3-oxo-hexa-decanoyl-ACP <=> NADP + 15-methyl-3-hydroxy-hexa-decanoyl-ACP in the cytosol_0. 15-methyl-3-oxo-hexa-decanoyl-ACP:NADP+ oxidoreductase (EC 1.1.1.0), encoded by HMPREF0010_01489 or HMPREF0010_00472 or HMPREF0010_01320 or HMPREF0010_00288 or HMPREF0010_01502.
- H+ + Malonyl-acyl-carrierprotein- + 10-methyl-dodecanoyl-ACP => CO2 + ACP + 12-methyl-3-oxo-tetra-decanoyl-ACP in the cytosol_0. 10-methyl-dodecanoyl-ACP:malonyl-[acyl-carrier-protein] C-acyltransferase (decarboxylating) (EC 2.3.1.0), encoded by HMPREF0010_03645 and Unknown103.
- NADPH + H+ + 12-methyl-3-oxo-tetra-decanoyl-ACP <=> NADP + 12-methyl-3-hydroxy-tetra-decanoyl-ACP in the cytosol_0. 12-methyl-3-oxo-tetra-decanoyl-ACP:NADP+ oxidoreductase (EC 1.1.1.0), encoded by HMPREF0010_01489 or HMPREF0010_00472 or HMPREF0010_01320 or HMPREF0010_00288 or HMPREF0010_01502.
- H+ + Malonyl-acyl-carrierprotein- + 12-methyl-tetra-decanoyl-ACP => CO2 + ACP + 14-methyl-3-oxo-hexa-decanoyl-ACP in the cytosol_0. 12-methyl-tetra-decanoyl-ACP:malonyl-[acyl-carrier-protein] C-acyltransferase (decarboxylating) (EC 2.3.1.0), encoded by HMPREF0010_03645 and Unknown118.
- NADPH + H+ + 14-methyl-3-oxo-hexa-decanoyl-ACP <=> NADP + 14-methyl-3-hydroxy-hexa-decanoyl-ACP in the cytosol_0. 14-methyl-3-oxo-hexa-decanoyl-ACP:NADP+ oxidoreductase (EC 1.1.1.0), encoded by HMPREF0010_01489 or HMPREF0010_00472 or HMPREF0010_01320 or HMPREF0010_00288 or HMPREF0010_01502.
- H+ + Octanoyl-ACP + Malonyl-acyl-carrierprotein- => CO2 + 3-oxodecanoyl-acp + ACP in the cytosol_0. Octanoyl-[acyl-carrier protein]:malonyl-[acyl-carrier-protein] (EC 2.3.1.179, 2.3.1.180, 2.3.1.41), encoded by (HMPREF0010_03645 and Unknown143) or HMPREF0010_01357 or HMPREF0010_03253.
- NADP + (R)-3-Hydroxydecanoyl-[acyl-carrier protein] <=> NADPH + H+ + 3-oxodecanoyl-acp in the cytosol_0. (3R)-3-Hydroxydecanoyl-[acyl-carrier-protein]:NADP+ oxidoreductase (EC 1.1.1.100, 2.3.1.85, 2.3.1.86), encoded by HMPREF0010_01489 or HMPREF0010_00472 or HMPREF0010_01320 or HMPREF0010_00288 or HMPREF0010_01502.
- H+ + Decanoyl-ACP + Malonyl-acyl-carrierprotein- => CO2 + 3-oxododecanoyl-acp + ACP in the cytosol_0. 3-oxoacyl-[acyl-carrier-protein] synthase (n-C12:0) (EC 2.3.1.179, 2.3.1.180, 2.3.1.41), encoded by HMPREF0010_01357 or HMPREF0010_03253.
- NADP + D-3-Hydroxydodecanoyl-[acp] <=> NADPH + H+ + 3-oxododecanoyl-acp in the cytosol_0. (3R)-3-Hydroxydodecanoyl-[acyl-carrier-protein]:NADP+ oxidoreductase (EC 1.1.1.100, 2.3.1.85, 2.3.1.86), encoded by HMPREF0010_01489 or HMPREF0010_00472 or HMPREF0010_01320 or HMPREF0010_00288 or HMPREF0010_01502.
- H+ + Malonyl-acyl-carrierprotein- + Palmitoyl-ACP => CO2 + ACP + 3-Oxooctadecanoyl-[acyl-carrier protein] in the cytosol_0. 3-oxoacyl-[acyl-carrier-protein] synthase (n-C18:0) (EC 2.3.1.41), encoded by HMPREF0010_01357.
- H2O + TTP => PPi + dTMP in the cytosol_0. Nucleoside triphosphate pyrophosphorylase (dttp) (EC 3.6.1.-), encoded by HMPREF0010_01673.
- H2O + dTMP => Phosphate + H+ + Thymidine in the cytosol_0. 5'-nucleotidase (dTMP) (EC 3.1.3.35, 3.1.3.5), encoded by HMPREF0010_02271 or HMPREF0010_01157 or HMPREF0010_00617.
- NADP + 5-10-Methylenetetrahydrofolate <=> NADPH + 5-10-Methenyltetrahydrofolate in the cytosol_0. 5,10-methylenetetrahydrofolate:NADP+ oxidoreductase (EC 1.5.1.5), encoded by HMPREF0010_02058 and HMPREF0010_02058.
- H2O + 5-10-Methenyltetrahydrofolate <=> H+ + 10-Formyltetrahydrofolate in the cytosol_0. 5,10-Methenyltetrahydrofolate 5-hydrolase(decyclizing) (EC 3.5.4.9), encoded by HMPREF0010_02058 and HMPREF0010_02058.
- H2O + 10-Formyltetrahydrofolate => Formate + H+ + Tetrahydrofolate in the cytosol_0. 10-Formyltetrahydrofolate amidohydrolase (EC 3.5.1.10), encoded by HMPREF0010_0275907.
- NAD + Dihydrolipolprotein <=> NADH + H+ + Lipoylprotein in the cytosol_0. dihydrolipoylprotein:NAD+ oxidoreductase (EC 1.8.1.4), encoded by HMPREF0010_02690 or (HMPREF0010_00827 and Unknown101 and Unknown102) or (HMPREF0010_00827 and (HMPREF0010_02039 or HMPREF0010_02921)).
- H2O + Phosphonoacetaldehyde => Phosphate + Acetaldehyde in the cytosol_0. 2-Phosphonoacetaldehyde phosphonohydrolase (EC 3.11.1.1), encoded by HMPREF0010_01035.
- ATP + H+ + N-Acetyl-L-glutamate <=> ADP + n-acetylglutamyl-phosphate in the cytosol_0. ATP:N-acetyl-L-glutamate 5-phosphotransferase (EC 2.7.2.8), encoded by HMPREF0010_01382.
- NADPH + n-acetylglutamyl-phosphate => NADP + Phosphate + 2-Acetamido-5-oxopentanoate in the cytosol_0. N-Acetyl-L-glutamate-5-semialdehyde:NADP+ 5-oxidoreductase (EC 1.2.1.38), encoded by HMPREF0010_00419.
- H2O + NADP + 4-Oxobutanoate => NADPH + Succinate + 2 H+ in the cytosol_0. succinate-semialdehyde dehydrogenase (NADP) (EC 1.2.1.16, 1.2.1.79), encoded by HMPREF0010_01350.
- NAD + 3-Phosphoglycerate <=> NADH + H+ + 3-Phosphonooxypyruvate in the cytosol_0. 3-Phospho-D-glycerate:NAD+ 2-oxidoreductase (EC 1.1.1.95), encoded by HMPREF0010_02556.
- L-Glutamate5-semialdehyde => H2O + H+ + 1-Pyrroline-5-carboxylate in the cytosol_0. L-glutamate 5-semialdehyde dehydratase (spontaneous), encoded by Unknown152.
- NAD + L-Proline <=> NADH + H+ + 1-Pyrroline-5-carboxylate in the cytosol_0. L-Proline:NAD+ 5-oxidoreductase (EC 1.5.1.2), encoded by HMPREF0010_01643 or HMPREF0010_03618.
- FAD + L-Proline <=> FADH2 + 1-Pyrroline-5-carboxylate in the cytosol_0. Proline dehydrogenase (EC 1.5.99.8), encoded by HMPREF0010_00831.
- NADP + L-Proline <=> NADPH + H+ + 1-Pyrroline-5-carboxylate in the cytosol_0. L-Proline:NADP+ 5-oxidoreductase (EC 1.5.1.2), encoded by HMPREF0010_01643 or HMPREF0010_03618.
- 2 GSH + glutaredoxin (oxidized) => Oxidized glutathione + glutaredoxin (reduced) in the cytosol_0. glutaredoxin reductase (EC 1.8.4.2), encoded by HMPREF0010_01720.
- H2O + Nicotinate ribonucleotide => Phosphate + H+ + Nicotinate D-ribonucleoside in the cytosol_0. Nicotinate D-ribonucleotide phosphohydrolase (EC 3.1.3.5), encoded by HMPREF0010_00617.
- H2O + NAD + D-Glyceraldehyde => NADH + 2 H+ + Glycerate in the cytosol_0. D-Glyceraldehyde:NAD+ oxidoreductase (EC 1.2.1.3), encoded by HMPREF0010_0275909 or HMPREF0010_02252 or HMPREF0010_01051 or HMPREF0010_00239 or HMPREF0010_01491.
- NAD + Glycerate <=> NADH + H+ + Hydroxypyruvate in the cytosol_0. D-Glycerate:NADP+ 2-oxidoreductase (EC 1.1.1.26, 1.1.1.29, 1.1.1.81), encoded by HMPREF0010_00080.
- NADP + Glycerate <=> NADPH + H+ + Hydroxypyruvate in the cytosol_0. D-Glycerate:NADP+ 2-oxidoreductase (EC 1.1.1.79, 1.1.1.81), encoded by HMPREF0010_00080.
- Hydroxypyruvate <=> Tartronate semialdehyde in the cytosol_0. Hydroxypyruvate ketol-isomerase (EC 5.3.1.22), encoded by HMPREF0010_01682.
- NAD + Glycerate <=> NADH + H+ + Tartronate semialdehyde in the cytosol_0. Glycerate NAD oxidoreductase (EC 1.1.1.60), encoded by HMPREF0010_00539.
- NADP + Glycerate <=> NADPH + H+ + Tartronate semialdehyde in the cytosol_0. Glycerate NADP oxidoreductase (EC 1.1.1.60), encoded by HMPREF0010_00539.
- ATP + Glycerate <=> ADP + 3-Phosphoglycerate in the cytosol_0. ATP:(R)-glycerate 3-phosphotransferase (EC 2.7.1.31), encoded by HMPREF0010_02089.
- 2-Phospho-D-glycerate <=> 3-Phosphoglycerate in the cytosol_0. 2-Phospho-D-glycerate 2,3-phosphomutase (EC 5.4.2.1, 5.4.2.11, 5.4.2.12), encoded by HMPREF0010_01995.
- NADPH + H+ + 4-methyl-3-oxo-pentanoyl-ACP <=> NADP + 4-methyl-3-hydroxy-pentanoyl-ACP in the cytosol_0. 4-methyl-3-oxo-pentanoyl-ACP:NADP+ oxidoreductase (EC 1.1.1.0), encoded by HMPREF0010_01489 or HMPREF0010_00472 or HMPREF0010_01320 or HMPREF0010_00288 or HMPREF0010_01502.
- L-Threonine => NH3 + 2-Oxobutyrate in the cytosol_0. L-threonine ammonia-lyase (EC 4.3.1.19), encoded by HMPREF0010_02829 or HMPREF0010_00414.
- ATP + 4-Methyl-5--2-hydroxyethyl-thiazole <=> ADP + 4-Methyl-5--2-phosphoethyl-thiazole in the cytosol_0. ATP:4-methyl-5-(2-hydroxyethyl)-thiazole 2-phosphotransferase (EC 2.7.1.50), encoded by HMPREF0010_00245.
- NADP + 2-C-methyl-D-erythritol4-phosphate <=> NADPH + H+ + 1-deoxy-D-xylulose5-phosphate in the cytosol_0. 1-Deoxy-D-xylulose-5-phosphate isomeroreductase (EC 1.1.1.267), encoded by HMPREF0010_00351.
- 1-deoxy-D-xylulose5-phosphate + 3-Amino-2-oxopropyl phosphate => 2 H2O + Phosphate + 2 H+ + Pyridoxine phosphate in the cytosol_0. pyridoxine 5'-phosphate synthase (EC 2.6.99.2), encoded by HMPREF0010_029426.
- O2 + Pyridoxine phosphate => Pyridoxal phosphate + H2O2 in the cytosol_0. Pyridoxine 5-phosphate:oxygen oxidoreductase (deaminating) (EC 1.4.3.5), encoded by HMPREF0010_03514.
- H2O + Pyridoxal phosphate => Phosphate + H+ + Pyridoxal in the cytosol_0. Pyridoxal 5-phosphate phosphatase (EC 3.1.3.74), no gene assigned.
- O2 + Pyridoxol <=> H2O2 + Pyridoxal in the cytosol_0. Piridoxine oxidase (EC 1.1.3.12, 1.4.3.5), encoded by HMPREF0010_03514.
- 2-Aceto-2-hydroxybutanoate <=> (R)-3-Hydroxy-3-methyl-2-oxopentanoate in the cytosol_0. (S)-2-Aceto-2-hydroxybutanoate:NADP+ oxidoreductase (isomerizing) (EC 1.1.1.86, 5.4.99.3), encoded by HMPREF0010_01705.
- NADP + 2,3-Dihydroxy-3-methylvalerate <=> NADPH + H+ + (R)-3-Hydroxy-3-methyl-2-oxopentanoate in the cytosol_0. 2 3 Dihydroxy 3 methylpentanoate NADP oxidoreductase (EC 1.1.1.86), encoded by HMPREF0010_01705.
- NADP + H+ + Reducedferredoxin <=> NADPH + Oxidizedferredoxin in the cytosol_0. Ferredoxin:NADP+ oxidoreductase (EC 1.18.1.2), encoded by HMPREF0010_01269 or HMPREF0010_00037.
- D-Glucosamine1-phosphate <=> D-Glucosamine phosphate in the cytosol_0. D-Glucosamine 1-phosphate 1,6-phosphomutase (EC 5.4.2.10), encoded by HMPREF0010_03513 or HMPREF0010_03513.
- H2O + NAD + N-Succinyl-L-glutamate 5-semialdehyde => NADH + 2 H+ + N-Succinyl-L-glutamate in the cytosol_0. N-succinyl-L-glutamate 5-semialdehyde:NAD+ oxidoreductase (EC 1.2.1.-, 1.2.1.71), encoded by HMPREF0010_02576.
- (S)-3-Hydroxybutyryl-CoA <=> (R)-3-Hydroxybutanoyl-CoA in the cytosol_0. (S)-3-Hydroxybutanoyl-CoA 3-epimerase (EC 5.1.2.3), encoded by HMPREF0010_01929 or HMPREF0010_02769.
- H2O + Inositol 3-phosphate => Phosphate + H+ + L-Inositol in the cytosol_0. 1D-myo-Inositol 3-phosphate phosphahydrolase (EC 3.1.3.25), encoded by HMPREF0010_02601.
- NADH + H+ + 10-methyl-trans-undec-2-enoyl-ACP => NAD + 10-methyl-undecanoyl-ACP in the cytosol_0. 10-methyl-trans-undec-2-enoyl-ACP:NAD+ oxidoreductase (A-specific) (EC 1.3.1.0), encoded by HMPREF0010_01715.
- NADH + O2 + 2 H+ + 1-Hydroxy-2-naphthoate => H2O + NAD + CO2 + 1,2-Naphthalenediol in the cytosol_0. rxn03906 (EC 1.14.13.1, 1.14.13.135), encoded by HMPREF0010_03477.
- NADH + O2 + 2 H+ + 4-Hydroxymethylsalicylate => H2O + NAD + CO2 + 4-Hydroxymethylcatechol in the cytosol_0. salicylate,NADH:oxygen oxidoreductase (EC 1.14.13.1), encoded by HMPREF0010_03477.
- H2O + NAD + Imidazole acetaldehyde => NADH + 2 H+ + 4-Imidazoleacetate in the cytosol_0. Imidazole acetaldehyde:NAD+ oxidoreductase (EC 1.2.1.3), encoded by HMPREF0010_0275909 or HMPREF0010_02252 or HMPREF0010_01051 or HMPREF0010_00239 or HMPREF0010_01491.
- ATP + D-fructose-1-phosphate <=> ADP + D-fructose-1,6-bisphosphate in the cytosol_0. ATP:D-fructose-1-phosphate 6-phosphotransferase (EC 2.7.1.56), encoded by Unknown8 and HMPREF0010_00381.
- H2O + D-fructose-1,6-bisphosphate => Phosphate + H+ + D-fructose-6-phosphate in the cytosol_0. D-Fructose-1,6-bisphosphate 1-phosphohydrolase (EC 3.1.3.11), encoded by HMPREF0010_02140.
- D-Xylonate => H2O + 2-Dehydro-3-deoxy-D-xylonate in the cytosol_0. D-Xylonate hydro-lyase (EC 4.2.1.82), encoded by HMPREF0010_00534.
- H2O + GTP => Formamidopyrimidine nucleoside triphosphate in the cytosol_0. GTP 7,8-8,9-dihydrolase (EC 3.5.4.16), encoded by HMPREF0010_02319.
- NADP + GLCN <=> NADPH + H+ + 2-Dehydro-D-gluconate in the cytosol_0. D-gluconate:NADP+ oxidoreductase (EC 1.1.1.215), encoded by HMPREF0010_00080.
- NADPH + O2 + 2-Octaprenyl-3-methyl-6-methoxy-1,4-benzoquinone => H2O + NADP + 2-Octaprenyl-3-methyl-5-hydroxy-6-methoxy-1,4-benzoquinone in the cytosol_0. 2-Octaprenyl-3-methyl-6-methoxy-1,4-benzoquinone ,NADPH2:oxygen (EC 1.14.13.-), encoded by HMPREF0010_02948.
- (S)-3-Hydroxytetradecanoyl-CoA <=> H2O + (2E)-Tetradecenoyl-CoA in the cytosol_0. (S)-3-Hydroxytetradecanoyl-CoA hydro-lyase (EC 4.2.1.17, 4.2.1.74), encoded by HMPREF0010_02157 or HMPREF0010_01929 or HMPREF0010_01476 or HMPREF0010_01030 or HMPREF0010_01680 or HMPREF0010_03229.
- NADH + H+ + (2E)-Tetradecenoyl-CoA => NAD + Myristoyl-CoA in the cytosol_0. acyl-CoA dehydrogenase (tetradecanoyl-CoA), encoded by HMPREF0010_03222 or HMPREF0010_00052 or HMPREF0010_03728 or HMPREF0010_02655 or HMPREF0010_00458 or HMPREF0010_02347.
- NAD + D-Malate => NADH + CO2 + Pyruvate in the cytosol_0. Malate NAD oxidoreductase decarboxylating (EC 1.1.1.83), encoded by HMPREF0010_01346 and HMPREF0010_01346.
- ATP + Sulfate + H+ <=> PPi + APS in the cytosol_0. ATP:sulfate adenylyltransferase (EC 2.7.7.4), encoded by HMPREF0010_01537 or HMPREF0010_01538.
- H2O + ATP + GTP + Sulfate <=> Phosphate + PPi + GDP + APS in the cytosol_0. Sulfate adenyltransferase, encoded by HMPREF0010_01537 and HMPREF0010_01538.
- APS + FADH2 => FAD + AMP + Sulfite in the cytosol_0. AMP,sulfite:(FAD) oxidoreductase (EC 1.8.99.2), encoded by HMPREF0010_00659 and HMPREF0010_00660.
- ATP + APS <=> ADP + 3-phosphoadenylylsulfate in the cytosol_0. ATP:adenylylsulfate 3'-phosphotransferase (EC 2.7.1.25), encoded by HMPREF0010_01538.
- FADH2 + Dimethylacryloyl-CoA => FAD + Isovaleryl-CoA in the cytosol_0. 3-Methylbutanoyl-CoA:(acceptor) 2,3-oxidoreductase (EC 1.3.8.4, 1.3.99.10, 1.3.99.3), encoded by HMPREF0010_01007.
- H2O + 4-Nitrophenyl phosphate => Phosphate + H+ + PNP in the cytosol_0. 4-Nitrophenyl phosphate phosphohydrolase (EC 3.1.3.1, 3.1.3.2, 3.1.3.41), encoded by HMPREF0010_01764.
- Glucose-1-phosphate <=> D-glucose-6-phosphate in the cytosol_0. alpha-D-Glucose 1-phosphate 1,6-phosphomutase (EC 5.4.2.2, 5.4.2.5), encoded by HMPREF0010_01381.
- D-glucose-6-phosphate <=> beta-D-Glucose 6-phosphate in the cytosol_0. alpha-D-Glucose 6-phosphate ketol-isomerase (EC 5.1.3.15, 5.3.1.9), encoded by HMPREF0010_03273.
- H2O + D-glucose-6-phosphate => Phosphate + D-Glucose + H+ in the cytosol_0. glucose-6-phosphate phosphatase (EC 3.1.3.58, 3.1.3.9), encoded by HMPREF0010_01208.
- D-Glucose <=> beta-D-Glucose in the cytosol_0. alpha-D-Glucose 1-epimerase (EC 5.1.3.3), encoded by HMPREF0010_01499.
- NADH + H+ + 12-methyl-trans-tetra-dec-2-enoyl-ACP => NAD + 12-methyl-tetra-decanoyl-ACP in the cytosol_0. 12-methyl-trans-tetra-dec-2-enoyl-ACP:NAD+ oxidoreductase (A-specific) (EC 1.3.1.0), encoded by HMPREF0010_01715.
- H2O + 4-Imidazolone-5-propanoate => N-Formimino-L-glutamate in the cytosol_0. 4-imidazolone-5-propanoate amidohydrolase (EC 3.5.2.7), encoded by HMPREF0010_03434.
- H2O + 2-Acyl-sn-glycero-3-phosphoethanolamine tetradec-7-enoyl => H+ + Glycerophosphoethanolamine + tetradecenoate in the cytosol_0. Lysophospholipase L2 (2-acylglycerophosphoethanolamine, n-C14:1) (EC 3.1.1.5), encoded by HMPREF0010_00301 or HMPREF0010_00020 or HMPREF0010_00241 or HMPREF0010_02333.
- ATP + CoA + H+ + fa3 => PPi + AMP + fa3coa in the cytosol_0. FACOAL150(ISO) (EC 6.2.1.3), encoded by HMPREF0010_02019 or HMPREF0010_01005 or HMPREF0010_0275960.
- NADP + 5-Amino-6--5-phosphoribitylaminouracil <=> NADPH + H+ + 5-Amino-6--5-phosphoribosylaminouracil in the cytosol_0. 5-amino-6-(5-phosphoribitylamino)uracil:NADP+ 1'-oxidoreductase (EC 1.1.1.193), encoded by HMPREF0010_02004.
- NADH + H+ + trans-Octodec-2-enoyl-ACP => NAD + Octodecanoyl-ACP in the cytosol_0. trans-Octodec-2-enoyl-ACP:NAD+ oxidoreductase (A-specific) (EC 1.3.1.0), encoded by HMPREF0010_01715.
- <=> DNA replication in the cytosol_0. DNA replication, encoded by HMPREF0010_02109 and HMPREF0010_03690 and HMPREF0010_01336 and Unknown28 and Unknown29 and HMPREF0010_01711 and HMPREF0010_00914 and HMPREF0010_01300 and HMPREF0010_03547 and HMPREF0010_01313 and Unknown30 and HMPREF0010_00800 and HMPREF0010_01314 and HMPREF0010_03473 and HMPREF0010_01800 and HMPREF0010_03687 and (HMPREF0010_00293 or HMPREF0010_03409) and Unknown31 and HMPREF0010_03688 and HMPREF0010_01871 and Unknown32 and HMPREF0010_01302 and HMPREF0010_02020.
- H2O + 2-Acyl-sn-glycero-3-phosphoglycerol tetradec-7-enoyl => H+ + Glycerophosphoglycerol + tetradecenoate in the cytosol_0. Lysophospholipase L2 (2-acylglycerophosphoglycerol, n-C14:1) (EC 3.1.1.5), encoded by HMPREF0010_00301 or HMPREF0010_00020 or HMPREF0010_00241 or HMPREF0010_02333.
- H2O + (R)-S-Lactoylglutathione => GSH + H+ + D-Lactate in the cytosol_0. S-(2-Hydroxyacyl)glutathione hydrolase (EC 3.1.2.6), encoded by HMPREF0010_00150.
- D-Lactate + Ubiquinone-8 => Pyruvate + Ubiquinol-8 in the cytosol_0. D-lactate dehydrogenase (EC 1.1.-.-, 1.1.2.4, 1.1.5.-), encoded by HMPREF0010_03267.
- NADH + H+ + 13-methyl-trans-tetra-dec-2-enoyl-ACP => NAD + 13-methyl-tetra-decanoyl-ACP in the cytosol_0. 13-methyl-trans-tetra-dec-2-enoyl-ACP:NAD+ oxidoreductase (A-specific) (EC 1.3.1.0), encoded by HMPREF0010_01715.
- D-Serine => NH3 + Pyruvate in the cytosol_0. D-serine ammonia-lyase (EC 4.3.1.18), encoded by HMPREF0010_01509.
- H2O + GTP => Formate + H+ + 7,8-Dihydroneopterin 3'-triphosphate in the cytosol_0. GTP 7,8-8,9-dihydrolase (EC 3.5.4.16), encoded by HMPREF0010_02319.
- NADH + H+ + 6-methyl-trans-oct-2-enoyl-ACP => NAD + 6-methyl-octanoyl-ACP in the cytosol_0. 6-methyl-trans-oct-2-enoyl-ACP:NAD+ oxidoreductase (A-specific) (EC 1.3.1.0), encoded by HMPREF0010_01715.
- H2O + O2 + Tyramine => NH3 + H2O2 + 4-Hydroxyphenylacetaldehyde in the cytosol_0. Tyramine:oxygen oxidoreductase(deaminating)(flavin-containing) (EC 1.4.3.21, 1.4.3.4, 1.4.3.6), encoded by HMPREF0010_00476.
- 2,3-Dihydroxy-3-methylvalerate => H2O + 3MOP in the cytosol_0. 2 3 Dihydroxy 3 methylpentanoate hydro lyase (EC 4.2.1.9), encoded by HMPREF0010_03379.
- H2O + Inositol 4-phosphate => Phosphate + H+ + L-Inositol in the cytosol_0. myo-Inositol 4-phosphate phosphahydrolase (EC 3.1.3.25), encoded by HMPREF0010_02601.
- Pyrroloquinoline-quinone + Quinate => 5-Dehydroquinate + PQQH2 in the cytosol_0. Quinate:pyrroloquinoline-quinone 5-oxidoreductase (EC 1.1.5.8, 1.1.99.25), encoded by HMPREF0010_00451.
- FADH2 + Ubiquinone-8 => FAD + Ubiquinol-8 in the cytosol_0. succinate dehyrdogenase, encoded by (HMPREF0010_02910 and HMPREF0010_02909) or HMPREF0010_02907 or HMPREF0010_02908.
- O2 + D-Proline => H2O2 + 1-Pyrroline-2-carboxylate in the cytosol_0. D-Proline:oxygen oxidoreductase (deaminating) (EC 1.4.3.3), encoded by HMPREF0010_01094.
- H2O + UppppU => UTP + UMP in the cytosol_0. P1,P4-Bis(5'-nucleosyl)-tetraphosphate nucleotidohydrolase (EC 3.6.1.17), encoded by HMPREF0010_00697.
- ATP + GTP <=> AMP + Guanosine 5'-triphosphate,3'-diphosphate in the cytosol_0. ATP:GTP 3'-pyrophosphotransferase (EC 2.7.6.5), encoded by HMPREF0010_02534 or HMPREF0010_01675.
- NADH + H+ + 10-methyl-trans-dodec-2-enoyl-ACP => NAD + 10-methyl-dodecanoyl-ACP in the cytosol_0. 10-methyl-trans-dodec-2-enoyl-ACP:NAD+ oxidoreductase (A-specific) (EC 1.3.1.0), encoded by HMPREF0010_01715.
- NADP + Protein dithiol <=> NADPH + H+ + Protein disulfide in the cytosol_0. NADPH:protein-disulfide oxidoreductase (EC 1.8.1.8), encoded by HMPREF0010_03486.
- NAD + 3-Isopropylmalate <=> NADH + H+ + 2-isopropyl-3-oxosuccinate in the cytosol_0. 3-Isopropylmalate:NAD+ oxidoreductase (EC 1.1.1.85), encoded by HMPREF0010_01820.
- H+ + 2-isopropyl-3-oxosuccinate => CO2 + 4MOP in the cytosol_0. 2-Oxo-4-methyl-3-carboxypentanoate decarboxylation, encoded by Unknown146.
- (S)-Hydroxydecanoyl-CoA <=> H2O + (2E)-Decenoyl-CoA in the cytosol_0. (S)-Hydroxydecanoyl-CoA hydro-lyase (EC 4.2.1.17, 4.2.1.74), encoded by HMPREF0010_02157 or HMPREF0010_01929 or HMPREF0010_01476 or HMPREF0010_01030 or HMPREF0010_01680 or HMPREF0010_03229.
- NADH + H+ + (2E)-Decenoyl-CoA => NAD + Decanoyl-CoA in the cytosol_0. acyl-CoA dehydrogenase (decanoyl-CoA), encoded by HMPREF0010_03222 or HMPREF0010_00052 or HMPREF0010_03728 or HMPREF0010_02655 or HMPREF0010_00458 or HMPREF0010_02347.
- H2O + Decanoyl-CoA => CoA + H+ + Decanoate in the cytosol_0. fatty-acid-CoA thioesterase (decanoate) (EC 3.1.2.2), encoded by HMPREF0010_02617.
- H2O + 4-(Phosphonooxy)-threonine => Phosphate + H+ + 4-Hydroxy-L-threonine in the cytosol_0. O-Phospho-4-hydroxy-L-threonine phospho-lyase (adding water) (EC 4.2.3.1), encoded by HMPREF0010_01989.
- 2 5-Aminolevulinate => 2 H2O + H+ + Porphobilinogen in the cytosol_0. 5-Aminolevulinate hydro-lyase(adding 5-aminolevulinate and (EC 4.2.1.24), encoded by HMPREF0010_01400.
- H2O + 4 Porphobilinogen => 4 NH3 + Hydroxymethylbilane in the cytosol_0. Porphobilinogen ammonia-lyase (polymerizing) (EC 2.5.1.61, 4.3.1.8), encoded by HMPREF0010_01966.
- Hydroxymethylbilane <=> H2O + UroporphyrinogenIII in the cytosol_0. Hydroxymethylbilane hydro-lyase(cyclizing) (EC 4.2.1.75), encoded by HMPREF0010_01965.
- 4 H+ + UroporphyrinogenIII <=> 4 CO2 + CoproporphyrinogenIII in the cytosol_0. Uroporphyrinogen-III carboxy-lyase (EC 4.1.1.37), encoded by HMPREF0010_02314.
- O2 + 2 H+ + CoproporphyrinogenIII <=> 2 H2O + 2 CO2 + ProtoporphyrinogenIX in the cytosol_0. Coproporphyrinogen:oxygen oxidoreductase(decarboxylating) (EC 1.3.3.3), encoded by HMPREF0010_02598.
- H2O + Guanosine 3',5'-bis(diphosphate) => PPi + GDP in the cytosol_0. Guanosine-3',5'-bis(diphosphate) 3'-pyrophosphohydrolase (EC 3.1.7.2), encoded by HMPREF0010_01675 or HMPREF0010_02534.
- GTP + Adenosyl cobinamide <=> GDP + H+ + Adenosyl cobinamide phosphate in the cytosol_0. rxn04413 (EC 2.7.1.156), encoded by HMPREF0010_00719.
- GTP + H+ + Adenosyl cobinamide phosphate <=> PPi + Adenosylcobinamide-GDP in the cytosol_0. Adenosyl cobinamide phosphate guanyltransferase (EC 2.7.7.62), encoded by HMPREF0010_00719.
- ATP + Adenosyl cobinamide <=> ADP + H+ + Adenosyl cobinamide phosphate in the cytosol_0. Adenosyl cobinamide kinase (EC 2.7.1.156), encoded by HMPREF0010_00719.
- H2O + O2 + Pyridoxamine phosphate => NH3 + Pyridoxal phosphate + H2O2 in the cytosol_0. Pyridoxamine-5'-phosphate:oxygen oxidoreductase (deaminating) (EC 1.4.3.5), encoded by HMPREF0010_03514.
- NH3 + 2,5-Dioxopentanoate => H2O + H+ + 1-Pyrroline-4-hydroxy-2-carboxylate in the cytosol_0. 1-Pyrroline-4-hydroxy-2-carboxylate aminohydrolase (decyclizing) (EC 3.5.4.22), encoded by HMPREF0010_01098.
- ALCTT <=> 2-Oxo-3-hydroxyisovalerate in the cytosol_0. 2-Acetolactate methylmutase (EC 5.4.99.3), encoded by HMPREF0010_01705.
- NADP + 2,3-Dihydroxy-isovalerate <=> NADPH + H+ + 2-Oxo-3-hydroxyisovalerate in the cytosol_0. 2 3 Dihydroxy 3 methylbutanoate NADP oxidoreductase (EC 1.1.1.86), encoded by HMPREF0010_01705.
- 3 NADH + 5 H+ + Nitrite => 2 H2O + 3 NAD + NH3 in the cytosol_0. ammonium-hydroxide:NADP+ oxidoreductase (EC 1.6.6.-, 1.7.1.15, 1.7.1.4), encoded by HMPREF0010_00317 and Unknown46 and (HMPREF0010_00316 or HMPREF0010_00315).
- CoA + Propionyladenylate => AMP + Propionyl-CoA in the cytosol_0. Propinol adenylate:CoA ligase (AMP-forming) (EC 6.2.1.1, 6.2.1.17), encoded by HMPREF0010_03525.
- NADH + O2 + 2 H+ + SALC => H2O + NAD + CO2 + Catechol in the cytosol_0. salicylate,NADH:oxygen oxidoreductase (1-hydroxylating, (EC 1.14.13.1), encoded by HMPREF0010_03477.
- O2 + Catechol => 2 H+ + cis,cis-Muconate in the cytosol_0. Catechol:oxygen 1,2-oxidoreductase(decyclizing) (EC 1.13.11.1), encoded by HMPREF0010_00484.
- Muconolactone <=> H+ + cis,cis-Muconate in the cytosol_0. 2,5-Dihydro-5-oxofuran-2-acetate lyase (decyclizing) (EC 5.5.1.1), encoded by HMPREF0010_00486.
- 4 H+ + UroporphyrinogenI <=> 4 CO2 + CoproporphyrinogenI in the cytosol_0. Uroporphyrinogen I carboxy-lyase (EC 4.1.1.37), encoded by HMPREF0010_02314.
- ATP + CoA + H+ + fa6 => PPi + AMP + fa6coa in the cytosol_0. FACOAL160(ISO) (EC 6.2.1.3), encoded by HMPREF0010_02019 or HMPREF0010_01005 or HMPREF0010_0275960.
- NADH + H+ + 7-methyl-trans-oct-2-enoyl-ACP => NAD + 7-methyl-octanoyl-ACP in the cytosol_0. 7-methyl-trans-oct-2-enoyl-ACP:NAD+ oxidoreductase (A-specific) (EC 1.3.1.0), encoded by HMPREF0010_01715.
- H2O + AppppA => 2 ADP in the cytosol_0. P1,P4-Bis(5'-nucleosyl)-tetraphosphate nucleotidebisphosphohydrolase (EC 3.6.1.41), encoded by HMPREF0010_03712.
- (S)-3-Hydroxydodecanoyl-CoA <=> H2O + (2E)-Dodecenoyl-CoA in the cytosol_0. (S)-3-Hydroxydodecanoyl-CoA hydro-lyase (EC 4.2.1.17, 4.2.1.74), encoded by HMPREF0010_02157 or HMPREF0010_01929 or HMPREF0010_01476 or HMPREF0010_01030 or HMPREF0010_01680 or HMPREF0010_03229.
- NADH + H+ + (2E)-Dodecenoyl-CoA => NAD + Lauroyl-CoA in the cytosol_0. acyl-CoA dehydrogenase (dodecanoyl-CoA), encoded by HMPREF0010_03222 or HMPREF0010_00052 or HMPREF0010_03728 or HMPREF0010_02655 or HMPREF0010_00458 or HMPREF0010_02347.
- H2O + Lauroyl-CoA => CoA + H+ + ddca in the cytosol_0. fatty-acid-CoA thioesterase (dodecanoate) (EC 3.1.2.2), encoded by HMPREF0010_02617.
- NADP + Dihydrofolate <=> NADPH + H+ + Folate in the cytosol_0. Dihydrofolate:NADP+ oxidoreductase (EC 1.5.1.3), encoded by HMPREF0010_0275901.
- NADP + Folate => NADPH + Tetrahydrofolate in the cytosol_0. R247, no gene assigned.
- NADH + H+ + 15-methyl-trans-hexa-dec-2-enoyl-ACP => NAD + 15-methyl-hexa-decanoyl-ACP in the cytosol_0. 15-methyl-trans-hexa-dec-2-enoyl-ACP:NAD+ oxidoreductase (A-specific) (EC 1.3.1.0), encoded by HMPREF0010_01715.
- NAD + Dihydrolipoamide <=> NADH + H+ + Lipoamide in the cytosol_0. Dihydrolipoamide:NAD+ oxidoreductase (EC 1.8.1.4), encoded by HMPREF0010_02690 or HMPREF0010_02914 or HMPREF0010_00675.
- O2 + S-Dihydroorotate => H2O2 + Orotate in the cytosol_0. (S)-Dihydroorotate:oxygen oxidoreductase (EC 1.3.3.1, 1.3.98.1), encoded by HMPREF0010_00075.
- NADH + H+ + 4-methyl-trans-hex-2-enoyl-ACP => NAD + 4-methyl-hexanoyl-ACP in the cytosol_0. 4-methyl-trans-hex-2-enoyl-ACP:NAD+ oxidoreductase (A-specific) (EC 1.3.1.0), encoded by HMPREF0010_01715.
- H2O + Glycerophosphocholine => Glycerol-3-phosphate + Choline in the cytosol_0. sn-Glycero-3-phosphocholine glycerophosphohydrolase (EC 3.1.4.2, 3.1.4.46), encoded by HMPREF0010_02032 or HMPREF0010_02745 or HMPREF0010_02070.
- NAD + Choline <=> NADH + H+ + Betaine aldehyde in the cytosol_0. choline dehydrogenase (EC 1.1.1.1), encoded by HMPREF0010_01460.
- H2O + NAD + Betaine aldehyde => NADH + 2 H+ + BET in the cytosol_0. p-cumic alcohol:NAD+ oxidoreductase (EC 1.2.1.8), encoded by HMPREF0010_01461.
- H2O + NADP + Betaine aldehyde => NADPH + 2 H+ + BET in the cytosol_0. p-Cumic alcohol:NADP+ oxidoreductase (EC 1.2.1.8), encoded by HMPREF0010_01461.
- NADH + O2 + 2 H+ + m-Cresotic acid => H2O + NAD + CO2 + 4-Methylcatechol in the cytosol_0. salicylate,NADH:oxygen oxidoreductase (EC 1.14.13.1), encoded by HMPREF0010_03477.
- <=> RNA transcription in the cytosol_0. RNA transcription, encoded by Unknown56 and HMPREF0010_02900 and HMPREF0010_03685 and Unknown57 and HMPREF0010_02652 and Unknown58 and HMPREF0010_02547 and HMPREF0010_02699 and HMPREF0010_01946 and Unknown59 and HMPREF0010_029422 and HMPREF0010_01947 and HMPREF0010_01902.